Pathway figure: PRCP–Ang-(1–7)/BK-(1–9) modifies the mitophagy pathway in maintaining survival homeostatic response to I/R injury
Paper: Prolylcarboxypeptidase Mitigates Myocardial Ischemia/Reperfusion Injury by Stabilizing Mitophagy. Panpan Hao, et al. Front Cell Dev Biol. 2020;8:584933. PMC7642202, F6
Possible Homo sapiens genes, matched automatically to the figure's text: PRCP, PRKAG2, PRKAA1, PRKAA2, PRKAB1, PRKAB2, PRKAG1, PRKAG3, MTOR, AKT2, AKT3, AKT1
